Control of the core Hippo signaling pathway through interacting upstream modules
The Hippo-YAP signaling pathway and contact inhibition of growth. Barry M. Gumbiner, et al. J Cell Sci. 2014 Feb 15;127(4):709-717. PMC3924201, F1

Control of the core Hippo signaling pathway through interacting upstream modules. (A) Overview of the interactions of various modules with the core pathway. The Hippo pathway consists of a core kinase cascade in which the transcriptional co-activators YAP/TAZ are phosphorylated and inactivated by either their exclusion from the nucleus or their enhanced degradation. The nuclear activity of YAP/TAZ promotes cell growth. (B) Upstream modules. (Panels i, ii) Two upstream cell surface regulators, epithelial polarity or tight junction (TJ) complexes (i) and adherens junction (AJ) or cadherin–catenin complexes may function together to sense the integrity of the epithelial layer. (Panel iii) Cell shape and mechanotransduction can regulate the activity of YAP/TAZ independently of Lats kinase, but Lats-dependent regulation of YAP/TAZ through the actin cytoskeleton has also been observed. (Panel iv) Extracellular soluble growth factors act reciprocally – with contact inhibition – through the Hippo pathway to integrate mitogenesis with growth inhibitory mechanisms. (Panel v) The atypical cadherins FAT and Dachsous set up a morphogen gradient to control the spatial patterning of both cell proliferation (through Hippo pathway signaling) and PCP. β-cat, β-catenin; α-cat, α-catenin, AP, apical polarity complexes; Dco, Discs overgrown; E-cad, E-cadherin; ECM, extracellular matrix; ex, Expanded; GPCRs, G-protein-coupled receptors; RTK, receptor tyrosine kinase; PCP, planar cell polarity.

Automatic matches of the figure's words to Homo sapiens gene names (unchecked): MST1, SAV1, LATS1, LATS2, AREG, PATJ, AMOT, NF2, SCRIB, WTIP
